Collagen Deposition
Key event 1275, AOP-Wiki

Level of organisation: Tissue
Upstream events: Epithelial Mesenchymal Transition
Downstream events: Lung fibrosis

Part of:
- Peroxisome proliferator-activated receptors γ inactivation leading to lung fibrosis (AOP 206, as key event)